ASB16 (ankyrin repeat and SOCS box containing 16)
Signalling relations curated in SPIKE. Organism: Homo sapiens.

Interacts with: FYN [PMID 17474147]; NCK1 [PMID 17474147]; SRC [PMID 17474147]; ABL1 [PMID 17474147]